# ICD-11 International Classification of Diseases (part 12 of 21)
KEGG BRITE hierarchy br08411

19 Certain conditions originating in the perinatal period:
    KA03.Y Fetus or newborn affected by other specified complication of umbilical cord
    KA03.Z Fetus or newborn affected by unspecified complication of umbilical cord
  KA04 Fetus or newborn affected by other abnormalities of membranes
    KA04.0 Fetus or newborn affected by chorioamnionitis
    KA04.1 Fetus or newborn affected by amniotic band syndrome
    KA04.Y Fetus or newborn affected by other specified abnormality of membranes
    KA04.Z Fetus or newborn affected by unspecified abnormality of membranes
  KA05 Fetus or newborn affected by certain complications of labour or delivery
    KA05.0 Fetus or newborn affected by breech delivery or extraction
    KA05.1 Fetus or newborn affected by other malpresentation, malposition or disproportion during labour or delivery
    KA05.2 Fetus or newborn affected by forceps delivery
    KA05.3 Fetus or newborn affected by delivery by vacuum extractor
    KA05.4 Fetus or newborn affected by caesarean delivery
    KA05.5 Fetus or newborn affected by precipitate delivery
    KA05.6 Fetus or newborn affected by abnormal uterine contractions
    KA05.7 Fetus or newborn affected by abnormality in fetal intrauterine heart rate or rhythm
      KA05.70 Fetus and newborn affected by abnormality in fetal intrauterine heart rate or rhythm before onset of labour
      KA05.71 Fetus and newborn affected by abnormality in fetal intrauterine heart rate or rhythm during labour
      KA05.7Z Fetus or newborn affected by abnormality in fetal intrauterine heart rate or rhythm, unspecified
    KA05.8 Meconium passage during delivery
    KA05.Y Fetus or newborn affected or suspected to be affected by other specified complications of labour or delivery
    KA05.Z Fetus or newborn affected or suspected to be affected by unspecified complications of labour or delivery
  KA06 Fetus or newborn affected by noxious influences transmitted via placenta or breast milk
    KA06.0 Fetus or newborn affected by maternal anaesthesia or analgesia in pregnancy, labour or delivery
    KA06.1 Fetus or newborn affected by maternal use of tobacco
    KA06.2 Fetus or newborn affected by maternal use of alcohol
    KA06.3 Fetus or newborn affected by maternal use of drugs of addiction
    KA06.4 Fetus or newborn affected by maternal use of nutritional chemical substances
    KA06.5 Fetus or newborn affected by maternal exposure to environmental chemical substances
    KA06.Y Fetus or newborn affected by other specified noxious influence transmitted via placenta or breast milk
    KA06.Z Fetus or newborn affected by unspecified noxious influence transmitted via placenta or breast milk
  KA07 Neonatal dermatoses due to maternal antibodies
    KA07.0 Neonatal lupus erythematosus
    KA07.1 Neonatal pemphigus
    KA07.Y Other specified neonatal dermatoses due to maternal antibodies
  KA0Z Fetus or newborn affected by unspecified maternal factors or by complications of pregnancy, labour or delivery
Disorders of newborn related to length of gestation or fetal growth
  KA20 Disorders of newborn related to slow fetal growth or fetal malnutrition
    KA20.0 Small for gestational age
      KA20.00 Small for gestational age, symmetrical
      KA20.01 Small for gestational age, asymmetrical
      KA20.0Z Small for gestational age, unspecified
    KA20.1 Intrauterine growth restriction
      KA20.10 Asymmetrical intrauterine growth restriction
      KA20.11 Symmetrical intrauterine growth restriction
      KA20.12 Intrauterine growth restriction associated with small for gestational age
      KA20.1Y Other specified intrauterine growth restriction
      KA20.1Z Intrauterine growth restriction, unspecified
    KA20.2 Fetal intrauterine malnutrition without mention of small for gestational age
    KA20.Y Other specified disorders of newborn related to slow fetal growth or fetal malnutrition
    KA20.Z Disorders of newborn related to slow fetal growth or fetal malnutrition, unspecified
  KA21 Disorders of newborn related to short gestation or low birth weight, not elsewhere classified
    KA21.0 Extremely low birth weight of newborn
      KA21.00 Extremely low birth weight of newborn, 499g or less
      KA21.01 Extremely low birth weight of newborn, 500-749g
      KA21.02 Extremely low birth weight of newborn, 750-999g
      KA21.0Z Extremely low birth weight of newborn, unspecified
    KA21.1 Very low birth weight of newborn
      KA21.10 Very low birth weight of newborn, 1000-1249g
      KA21.11 Very low birth weight of newborn, 1250-1499g
      KA21.1Z Very low birth weight of newborn, unspecified
    KA21.2 Low birth weight of newborn
      KA21.20 Low birth weight of newborn, 1500-1999g
      KA21.21 Low birth weight of newborn, 2000-2499g
      KA21.2Z Low birth weight of newborn, unspecified
    KA21.3 Extreme prematurity of newborn
      KA21.30 Extreme prematurity of newborn, gestational age less than 22 completed weeks
      KA21.31 Extreme prematurity of newborn, gestational age 22 completed weeks
      KA21.32 Extreme prematurity of newborn, gestational age 23 completed weeks
      KA21.33 Extreme prematurity of newborn, gestational age 24 completed weeks
      KA21.34 Extreme prematurity of newborn, gestational age 25 completed weeks
      KA21.35 Extreme prematurity of newborn, gestational age 26 completed weeks
      KA21.36 Extreme prematurity of newborn, gestational age 27 completed weeks
      KA21.3Z Extreme prematurity of newborn, unspecified
    KA21.4 Preterm newborn
      KA21.40 Preterm newborn, gestational age 28 completed weeks
      KA21.41 Preterm newborn, gestational age 29 completed weeks
      KA21.42 Preterm newborn, gestational age 30 completed weeks
      KA21.43 Preterm newborn, gestational age 31 completed weeks
      KA21.44 Preterm newborn, gestational age 32 completed weeks
      KA21.45 Preterm newborn, gestational age 33 completed weeks
      KA21.46 Preterm newborn, gestational age 34 completed weeks
      KA21.47 Preterm newborn, gestational age 35 completed weeks
      KA21.48 Preterm newborn, gestational age 36 completed weeks
      KA21.4Z Preterm newborn, unspecified
  KA22 Disorders of newborn related to long gestation or high birth weight
    KA22.0 Exceptionally large newborn
    KA22.1 Large newborn for gestational age
    KA22.2 Post-term newborn
    KA22.3 Postmaturity syndrome
  KA2Y Other specified disorders of newborn related to length of gestation or fetal growth
  KA2Z Disorders of newborn related to length of gestation or fetal growth, unspecified
Birth injury
  KA40 Birth injury to central nervous system
    KA40.0 Intracranial laceration or haemorrhage due to birth injury
      KA40.00 Subdural haemorrhage due to birth injury
      KA40.01 Cerebral haemorrhage due to birth injury
      KA40.02 Cerebellar haemorrhage due to birth injury
      KA40.03 Intraventricular haemorrhage due to birth injury
      KA40.04 Subarachnoid haemorrhage due to birth injury
      KA40.05 Tentorial tear due to birth injury
      KA40.06 Cerebellar contusion due to birth injury
      KA40.07 Cerebral contusion due to birth injury
      KA40.08 Extradural or epidural haemorrhage due to birth injury
      KA40.0Y Other specified intracranial laceration or haemorrhage due to birth injury
      KA40.0Z Intracranial laceration or haemorrhage due to birth injury, unspecified
    KA40.1 Cerebral oedema due to birth injury
    KA40.2 Birth injury to spine or spinal cord
    KA40.3 Birth injury to brainstem
    KA40.Y Other specified birth injury to central nervous system
    KA40.Z Birth injury to central nervous system, unspecified
  KA41 Birth injury to eye
  KA42 Birth injury to scalp
    KA42.0 Bruising of scalp due to birth injury
    KA42.1 Cephalohaematoma due to birth injury
    KA42.2 Chignon due to birth injury
    KA42.3 Monitoring injury of scalp of newborn
    KA42.4 Subgaleal epicranial subaponeurotic haemorrhage due to birth injury
    KA42.Y Other specified birth injury to scalp
    KA42.Z Birth injury to scalp, unspecified
  KA43 Birth injury to skin or soft tissues
    KA43.0 Birth injury to sternocleidomastoid
    KA43.1 Birth injury to external genitalia
    KA43.2 Subcutaneous fat necrosis due to birth injury
    KA43.3 Birth injury to face
    KA43.Y Other specified birth injury to skin or soft tissues
    KA43.Z Birth injury to skin or soft tissues, unspecified
  KA44 Birth injury to peripheral nervous system
    KA44.0 Birth injury to cranial nerves
      KA44.00 Birth injury to facial nerve
      KA44.0Y Birth injury to other specified cranial nerve
      KA44.0Z Birth injury to unspecified cranial nerve
    KA44.1 Brachial plexus palsy in newborn
      KA44.10 Erb paralysis
      KA44.11 Klumpke paralysis
      KA44.1Z Brachial plexus palsy in newborn, unspecified
    KA44.2 Phrenic nerve paralysis due to birth injury
    KA44.Y Birth injury to other specified peripheral nerve
    KA44.Z Birth injury to unspecified peripheral nerve
  KA45 Birth injury to skeleton
    KA45.0 Fracture of skull due to birth injury
      KA45.00 Linear skull fracture due to birth injury
      KA45.01 Depressed skull fracture due to birth injury
      KA45.0Y Other specified fracture of skull due to birth injury
      KA45.0Z Fracture of skull due to birth injury, unspecified
    KA45.1 Occipital osteodiastasis due to birth injury
    KA45.2 Birth injury to facial bones
      KA45.20 Mandibular bone fracture due to birth injury
      KA45.21 Nasal bone fracture due to birth injury
      KA45.2Y Birth injury to other specified facial bones
      KA45.2Z Birth injury to facial bones, unspecified
    KA45.3 Birth injury of thorax
    KA45.4 Fracture, dislocation or subluxation of spine due to birth injury
    KA45.5 Fracture of clavicle due to birth injury
    KA45.6 Birth injury to long bones
    KA45.Y Other specified birth injury to skeleton
    KA45.Z Birth injury to skeleton, unspecified
  KA46 Birth injury to other organs
    KA46.0 Birth injury to liver
    KA46.1 Birth injury to spleen
    KA46.2 Adrenal haemorrhage due to birth injury
    KA46.Y Birth injury to other specified organ
  KA4Z Birth injury, unspecified
Infections of the fetus or newborn
  KA60 Sepsis of fetus or newborn
  KA61 Other bacterial infections of the fetus or newborn
    KA61.0 Congenital tuberculosis
    KA61.1 Neonatal listeriosis
    KA61.Y Other specified bacterial infections of the fetus or newborn
    KA61.Z Bacterial infection of the fetus or newborn, unspecified
  KA62 Viral infection in the fetus or newborn
    KA62.0 Congenital Zika virus infection
    KA62.1 Congenital Epstein-Barr virus infection
    KA62.2 Congenital Varicella Zoster virus infection
    KA62.3 Congenital cytomegalovirus infection
    KA62.4 Congenital echovirus infection
    KA62.5 Congenital enterovirus infection
    KA62.6 Congenital human immunodeficiency virus infection
    KA62.7 Congenital parvovirus syndrome
    KA62.8 Congenital rubella syndrome
    KA62.9 Congenital viral hepatitis
    KA62.A Perinatal Herpes simplex infection
    KA62.Y Other specified viral infection in the fetus or newborn
    KA62.Z Viral infection in the fetus or newborn, unspecified
  KA63 Fungal infection of fetus or newborn
    KA63.0 Malassezia infection in newborn
    KA63.1 Neonatal aspergillosis
    KA63.2 Neonatal candidosis
    KA63.Y Other specified fungal infection of fetus or newborn
    KA63.Z Fungal infection of fetus or newborn, unspecified
  KA64 Parasitic diseases in the fetus or newborn
    KA64.0 Congenital toxoplasmosis
    KA64.2 Congenital malaria
      KA64.20 Congenital falciparum malaria
      KA64.21 Congenital non-falciparum malaria
      KA64.2Z Congenital malaria, unspecified
    KA64.Y Other specified parasitic diseases in the fetus or newborn
    KA64.Z Parasitic diseases in the fetus or newborn, unspecified
  KA65 Neonatal infections of certain specified sites
    KA65.0 Neonatal conjunctivitis or dacryocystitis
    KA65.1 Omphalitis of newborn
    KA65.2 Neonatal urinary tract infection
    KA65.3 Neonatal infectious mastitis
    KA65.4 Neonatal meningitis
    KA65.Y Neonatal infections of other specified sites
  KA6Y Other specified infections of the fetus or newborn
  KA6Z Infections of the fetus or newborn, unspecified
Haemorrhagic or haematological disorders of fetus or newborn
  KA80 Fetal blood loss
    KA80.0 Fetal blood loss from vasa praevia
    KA80.1 Fetal blood loss from ruptured cord
    KA80.2 Fetal blood loss from placenta
    KA80.3 Haemorrhage into co-twin
    KA80.4 Haemorrhage into maternal circulation
    KA80.5 Fetal blood loss from cut end of co-twin cord
    KA80.Y Other specified fetal blood loss
    KA80.Z Fetal blood loss, unspecified
  KA81 Umbilical haemorrhage of newborn
  KA82 Intracranial nontraumatic haemorrhage of fetus or newborn
    KA82.0 Intraventricular nontraumatic haemorrhage, grade 1, of fetus or newborn
    KA82.1 Intraventricular nontraumatic haemorrhage, grade 2, of fetus or newborn
    KA82.2 Intraventricular nontraumatic haemorrhage, grade 3, of fetus or newborn
    KA82.3 Intraventricular nontraumatic haemorrhage, grade 4, of fetus or newborn
    KA82.4 Intracerebral nontraumatic haemorrhage of fetus or newborn
    KA82.5 Subarachnoid nontraumatic haemorrhage of fetus or newborn
    KA82.6 Cerebellar nontraumatic, hemispheres or vermis or posterior fossa haemorrhage of fetus or newborn
    KA82.7 Subdural nontraumatic haemorrhage of fetus or newborn
    KA82.Z Intracranial nontraumatic haemorrhage of fetus or newborn, unspecified
  KA83 Certain specified neonatal haemorrhages
    KA83.0 Neonatal bleeding originating in the mouth, nose or pharynx
      KA83.00 Neonatal epistaxis
      KA83.0Y Other specified neonatal bleeding in the mouth, nose or pharynx
      KA83.0Z Neonatal bleeding originating in the mouth, nose or pharynx, unspecified
    KA83.1 Neonatal bleeding originating in the oesophagus, stomach, small or large intestine
    KA83.2 Neonatal rectal haemorrhage
    KA83.3 Neonatal hepatic haemorrhage
    KA83.4 Neonatal haemorrhage originating in adrenal gland
    KA83.5 Neonatal haemorrhage originating in spleen
    KA83.6 Neonatal haemorrhage originating in kidney or bladder
    KA83.7 Neonatal haemorrhage originating in trachea or pulmonary parenchyma
    KA83.8 Neonatal cutaneous haemorrhage
    KA83.9 Neonatal vaginal or uterine haemorrhage
  KA84 Haemolytic disease of fetus or newborn
    KA84.0 Rh isoimmunization of fetus or newborn
    KA84.1 Isoimmunization due to other red cell factors
    KA84.2 ABO isoimmunization of fetus or newborn
    KA84.3 Haemolytic anaemia due to other unclassified antibodies of fetus or newborn
    KA84.4 Haemolytic disease due to disease of other neonatal organs
    KA84.5 Neonatal haemolysis due to systemic bacterial infection with or without concomitant diffuse intravascular coagulation
    KA84.Z Haemolytic disease of fetus or newborn, unspecified
  KA85 Hydrops fetalis due to haemolytic disease
    KA85.0 Hydrops fetalis due to isoimmunization
    KA85.Y Other specified hydrops fetalis due to haemolytic disease
    KA85.Z Hydrops fetalis due to haemolytic disease, unspecified
  KA86 Neonatal kernicterus
  KA87 Neonatal hyperbilirubinaemia
    KA87.0 Neonatal hyperbilirubinaemia due to swallowed maternal blood
    KA87.1 Neonatal hyperbilirubinaemia due to enzymatic defect in bilirubin degradation
    KA87.2 Neonatal hyperbilirubinaemia due to breast milk inhibitor of bilirubin conjugation
    KA87.3 Neonatal hyperbilirubinaemia due to total parenteral nutrition
    KA87.4 Neonatal hyperbilirubinaemia due to drugs or toxins transmitted from mother
    KA87.5 Neonatal hyperbilirubinaemia due to drugs or toxins given to newborn
    KA87.6 Neonatal hyperbilirubinaemia from other or unspecified hepatocellular damage
    KA87.Y Other specified neonatal hyperbilirubinaemia
    KA87.Z Neonatal hyperbilirubinaemia, unspecified
  KA88 Disseminated intravascular coagulation of fetus or newborn
  KA89 Transient neonatal thrombocytopaenia
    KA89.0 Thrombocytopaenia following systemic infection, including diffuse intravascular coagulation
    KA89.Y Other specified transient neonatal thrombocytopaenia
    KA89.Z Transient neonatal thrombocytopaenia, unspecified
  KA8A Polycythaemia neonatorum
    KA8A.0 Polycythaemia neonatorum due to placental insufficiency or fetal intrauterine growth restriction
    KA8A.1 Polycythaemia neonatorum due to twin to twin transfusion
    KA8A.2 Polycythaemia neonatorum due to inherited disorder of erythropoietin production
    KA8A.3 Polycythaemia neonatorum following umbilical cord transfusion or stripping at delivery
    KA8A.4 Polycythaemia neonatorum following blood transfusion
    KA8A.Y Other specified polycythaemia neonatorum
    KA8A.Z Polycythaemia neonatorum, unspecified
  KA8B Anaemia of prematurity
  KA8C Congenital hypoplastic anaemia
  KA8D Transient neonatal neutropaenia
  KA8E Alloimmune neonatal neutropaenia
  KA8F Neonatal vitamin K deficiency
    KA8F.0 Diffuse bleeding diathesis due to vitamin K deficient haemorrhagic disease of fetus or newborn
    KA8F.Y Other specified neonatal vitamin K deficiency
    KA8F.Z Neonatal vitamin K deficiency, unspecified
  KA8Y Other specified haemorrhagic or haematological disorders of fetus or newborn
  KA8Z Haemorrhagic or haematological disorders of fetus or newborn, unspecified
Neurological disorders specific to the perinatal or neonatal period
  KB00 Neonatal cerebral ischaemia
    KB00.0 Perinatal arterial stroke
    KB00.1 Neonatal cerebral sinovenous thrombosis
    KB00.Y Other specified neonatal cerebral ischaemia
    KB00.Z Neonatal cerebral ischaemia, unspecified
  KB01 Periventricular cysts of newborn
  KB02 Neonatal cerebral leukomalacia
  KB03 Neonatal encephalopathy, not elsewhere classified
  KB04 Hypoxic ischaemic encephalopathy of newborn
  KB05 Neonatal hydrocephalus
    KB05.0 Neonatal obstructive hydrocephalus
    KB05.Y Other specified neonatal hydrocephalus
    KB05.Z Neonatal hydrocephalus, unspecified
  KB06 Neonatal seizures
  KB07 Compression of brain in neonate
  KB08 Disorders of muscle tone of newborn
    KB08.0 Transient neonatal myasthenia gravis
    KB08.1 Congenital hypertonia
    KB08.2 Congenital hypotonia
    KB08.Y Other specified disorders of muscle tone of newborn
    KB08.Z Disorders of muscle tone of newborn, unspecified
  KB0Y Other specified neurological disorders specific to the perinatal or neonatal period
  KB0Z Neurological disorders specific to the perinatal or neonatal period, unspecified
Respiratory disorders specific to the perinatal or neonatal period
  KB20 Intrauterine hypoxia
    KB20.0 Intrauterine hypoxia first noted before onset of labour
    KB20.1 Intrauterine hypoxia first noted during labour or delivery
    KB20.Z Intrauterine hypoxia, unspecified
  KB21 Birth asphyxia
    KB21.0 Severe birth asphyxia
    KB21.1 Mild and moderate birth asphyxia
    KB21.Z Birth asphyxia, unspecified
  KB22 Metabolic acidaemia in newborn
  KB23 Respiratory distress of newborn
    KB23.0 Respiratory distress syndrome of newborn
      KB23.00 Respiratory distress syndrome of the newborn, altered by maternal corticosteroid therapy
      KB23.01 Respiratory distress syndrome of the newborn, altered by pulmonary surfactant replacement therapy
      KB23.02 Respiratory distress syndrome of the newborn, altered by maternal corticosteroid therapy or pulmonary surfactant replacement therapy
      KB23.0Y Other specified respiratory distress syndrome of newborn
      KB23.0Z Respiratory distress syndrome of newborn, unspecified
    KB23.1 Transient tachypnoea of newborn
    KB23.2 Respiratory instability of prematurity
    KB23.Y Other specified respiratory distress of newborn
    KB23.Z Respiratory distress of newborn, unspecified
  KB24 Congenital pneumonia
  KB25 Neonatal tracheitis
  KB26 Neonatal aspiration syndromes
    KB26.0 Neonatal aspiration of meconium
    KB26.1 Neonatal aspiration of amniotic fluid or mucus
    KB26.2 Neonatal aspiration of blood
    KB26.3 Neonatal aspiration of milk or regurgitated food
    KB26.Y Other specified neonatal aspiration syndromes
    KB26.Z Neonatal aspiration syndromes, unspecified
  KB27 Pulmonary air leak or related conditions originating in the perinatal period
    KB27.0 Interstitial emphysema originating in the perinatal period
    KB27.1 Pneumothorax originating in the perinatal period
    KB27.2 Pneumomediastinum originating in the perinatal period
    KB27.3 Pneumopericardium originating in the perinatal period
    KB27.4 Pneumoperitoneum, originating in the perinatal period, due to primary pulmonary air leak syndromes
    KB27.Y Other specified pulmonary air leak or related conditions originating in the perinatal period
    KB27.Z Pulmonary air leak or related conditions originating in the perinatal period, unspecified
  KB28 Pulmonary haemorrhage originating in the perinatal period
    KB28.0 Tracheobronchial haemorrhage originating in the perinatal period
    KB28.1 Traumatic pulmonary haemorrhage originating in the perinatal period
    KB28.Y Other specified pulmonary haemorrhage originating in the perinatal period
    KB28.Z Pulmonary haemorrhage originating in the perinatal period, unspecified
  KB29 Chronic respiratory disease originating in the perinatal period
    KB29.0 Bronchopulmonary dysplasia originating in the perinatal period
    KB29.Y Other specified chronic respiratory disease originating in the perinatal period
    KB29.Z Chronic respiratory disease originating in the perinatal period, unspecified
  KB2A Apnoea of newborn
    KB2A.0 Central neonatal apnoea
    KB2A.1 Obstructive neonatal apnoea
    KB2A.2 Mixed neonatal apnoea
    KB2A.3 Apnoea of newborn, due to neurologic injury
    KB2A.Y Other specified apnoea of newborn
    KB2A.Z Apnoea of newborn, unspecified
  KB2B Primary atelectasis of newborn
  KB2C Cyanotic attacks of newborn
  KB2D Respiratory failure of newborn
  KB2E Respiratory arrest of newborn
  KB2F Congenital lung or lobar atelectasis
  KB2G Tracheal haemorrhage of newborn due to airway trauma
  KB2H Acquired vocal cord paralysis in newborn
  KB2J Airway obstruction in the neonate due to airway abnormality
    KB2J.0 Hypotonia of hypopharynx in neonate
    KB2J.1 Hypopharyngeal mass in neonate
    KB2J.2 Tracheo-bronchial malacia in neonate
    KB2J.Y Other specified airway obstruction in the neonate due to airway abnormality
    KB2J.Z Airway obstruction in the neonate due to airway abnormality, unspecified
  KB2K Pulmonary cysts in newborn
    KB2K.0 Acquired pulmonary cysts in newborn
    KB2K.Z Pulmonary cysts in newborn, unspecified
  KB2Y Other specified respiratory disorders specific to the perinatal or neonatal period
  KB2Z Respiratory disorders specific to the perinatal or neonatal period, unspecified
Cardiovascular disorders present in the perinatal or neonatal period
  KB40 Neonatal cardiac failure
    KB40.0 Neonatal cardiac failure due to pulmonary overperfusion
    KB40.1 Neonatal cardiac failure due to decreased left ventricular output
    KB40.Y Other specified neonatal cardiac failure
    KB40.Z Neonatal cardiac failure, unspecified
  KB41 Cardiac arrhythmias in the neonate
  KB42 Persistent pulmonary hypertension of the newborn
  KB44 Transient myocardial ischaemia of newborn
  KB45 Neonatal hypertension
  KB46 Neonatal hypotension
  KB47 Benign or innocent cardiac murmurs in newborn
  KB48 Patent arterial duct of prematurity
  KB4Y Other specified cardiovascular disorders present in the perinatal or neonatal period
  KB4Z Cardiovascular disorders present in the perinatal or neonatal period, unspecified
Transitory endocrine or metabolic disorders specific to fetus or newborn
  KB60 Transitory disorders of carbohydrate metabolism specific to fetus or newborn
    KB60.0 Syndrome of infant of mother with gestational diabetes
    KB60.1 Syndrome of infant of a diabetic mother, type 1 or 2, nongestational, insulin dependent
    KB60.2 Neonatal diabetes mellitus
      KB60.20 Transient neonatal diabetes mellitus
      KB60.2Y Other specified neonatal diabetes mellitus
      KB60.2Z Neonatal diabetes mellitus, unspecified
    KB60.3 Neonatal hyperglycaemia
      KB60.30 Neonatal hyperglycaemia due to insulin deficiency
      KB60.31 Neonatal hyperglycaemia due to iatrogenic intravenous therapy
      KB60.3Y Other specified neonatal hyperglycaemia
      KB60.3Z Neonatal hyperglycaemia, unspecified
    KB60.4 Neonatal hypoglycaemia
      KB60.40 Transient hyperinsulinaemic neonatal hypoglycaemia
      KB60.41 Transitory iatrogenic neonatal hypoglycaemia
      KB60.42 Other transitory neonatal hypoglycaemia
      KB60.4Y Other specified neonatal hypoglycaemia
      KB60.4Z Neonatal hypoglycaemia, unspecified
    KB60.Y Other specified transitory disorders of carbohydrate metabolism specific to fetus or newborn
    KB60.Z Transitory disorders of carbohydrate metabolism specific to fetus or newborn, unspecified
  KB61 Transitory neonatal disorders of calcium or magnesium metabolism
    KB61.0 Neonatal hypomagnesaemia
    KB61.1 Neonatal tetany without calcium or magnesium deficiency
    KB61.2 Neonatal hypocalcaemia
    KB61.3 Neonatal osteopenia
    KB61.Y Other specified transitory neonatal disorders of calcium or magnesium metabolism
    KB61.Z Transitory neonatal disorders of calcium or magnesium metabolism, unspecified
  KB62 Transitory neonatal disorders of thyroid function
    KB62.0 Transitory neonatal hyperthyroidism
    KB62.1 Other transitory neonatal disorders of thyroid function, not elsewhere classified
    KB62.2 Transient hyperthyrotropinaemia
    KB62.3 Transient hypothyroxinaemia
    KB62.Y Other specified transitory neonatal disorders of thyroid function
    KB62.Z Transitory neonatal disorders of thyroid function, unspecified
  KB63 Certain specified transitory neonatal electrolyte or metabolic disturbances
    KB63.0 Late metabolic acidosis of newborn
    KB63.1 Dehydration of newborn
    KB63.2 Disturbances of sodium balance of newborn
      KB63.20 Hyponatremia of newborn
      KB63.21 Hypernatremia of newborn
      KB63.2Y Other specified disturbances of sodium balance of newborn
      KB63.2Z Disturbances of sodium balance of newborn, unspecified
    KB63.3 Disturbances of potassium balance of newborn
      KB63.30 Hypokalaemia of newborn
      KB63.31 Hyperkalaemia of newborn
      KB63.3Y Other specified disturbances of potassium balance of newborn
      KB63.3Z Disturbances of potassium balance of newborn, unspecified
    KB63.4 Transitory tyrosinaemia of newborn
    KB63.5 Metabolic bone disease of prematurity
  KB64 Transitory neonatal hypoparathyroidism
  KB6Z Transitory endocrine or metabolic disorders specific to fetus or newborn, unspecified
Digestive system disorders of fetus or newborn
  KB80 Gastro-oesophageal reflux disease in newborn
  KB81 Oesophagitis in newborn
    KB81.0 Neonatal eosinophilic oesophagitis
    KB81.Y Other specified oesophagitis in newborn
    KB81.Z Oesophagitis in newborn, unspecified
  KB82 Prenatal gastric perforation
  KB83 Postnatal gastric perforation
  KB84 Postnatal isolated ileal perforation
  KB85 Prenatal intrauterine intestinal perforation
    KB85.0 Prenatal intrauterine intestinal perforation due to in utero volvulus
    KB85.1 Prenatal intrauterine intestinal perforation due to intestinal atresia or stenosis
    KB85.2 Prenatal intrauterine intestinal perforation due to intraluminal obstruction
    KB85.Y Other specified prenatal intrauterine intestinal perforation
    KB85.Z Prenatal intrauterine intestinal perforation, unspecified
  KB86 Postnatal intestinal perforation
    KB86.0 Postnatal intestinal perforation due to drugs
    KB86.1 Postnatal intestinal perforation due to in utero volvulus
    KB86.2 Postnatal intestinal perforation due to intestinal atresia or stenosis
    KB86.3 Postnatal intestinal perforation due to intraluminal obstruction
    KB86.Y Other specified postnatal intestinal perforation
    KB86.Z Postnatal intestinal perforation, unspecified
  KB87 Intestinal obstruction of newborn
    KB87.0 Intestinal obstruction due to inspissated milk
    KB87.1 Meconium plug without ileus
    KB87.2 Meconium ileus without perforation
    KB87.3 Transitory ileus of newborn
    KB87.4 Meconium ileus with perforation
    KB87.Y Other specified intestinal obstruction of newborn
    KB87.Z Intestinal obstruction of newborn, unspecified
  KB88 Necrotising enterocolitis of newborn
    KB88.0 Necrotising enterocolitis of newborn, Stage 1A & B
    KB88.1 Necrotising enterocolitis of newborn, Stage 2A & B
    KB88.2 Necrotising enterocolitis of newborn, Stage 3A
    KB88.3 Necrotising enterocolitis of newborn, Stage 3B
    KB88.Y Other specified necrotising enterocolitis of newborn
    KB88.Z Necrotising enterocolitis of newborn, unspecified
  KB89 Neonatal malabsorption syndromes
    KB89.0 Neonatal malabsorption due to endocrine secreting tumour
    KB89.1 Short bowel syndrome in neonate
    KB89.Y Other specified neonatal malabsorption syndromes
    KB89.Z Neonatal malabsorption syndromes, unspecified
  KB8A Neonatal haematemesis or melaena due to swallowed maternal blood
  KB8B Neonatal peritonitis
  KB8C Noninfectious neonatal diarrhoea
  KB8Y Other specified digestive system disorders of fetus or newborn
  KB8Z Digestive system disorders of fetus or newborn, unspecified
Genitourinary system disorders specific to the perinatal or neonatal period
  KC00 Congenital hydrocele
  KC01 Congenital renal failure
  KC0Y Other specified genitourinary system disorders specific to the perinatal or neonatal period
  KC0Z Genitourinary system disorders specific to the perinatal or neonatal period, unspecified
Disorders involving the integument of fetus or newborn
  KC20 Conditions involving the umbilical cord
    KC20.0 Delayed separation of umbilical cord
    KC20.1 Umbilical cutis or polyp of newborn
    KC20.2 Umbilical granuloma of newborn
    KC20.Y Other specified conditions involving the umbilical cord
    KC20.Z Conditions involving the umbilical cord, unspecified
  KC21 Inflammatory dermatoses of the newborn
    KC21.0 Neonatal acne
    KC21.1 Neonatal toxic erythema
    KC21.2 Perianal dermatitis of the newborn
    KC21.Y Other specified inflammatory dermatoses of the newborn
    KC21.Z Inflammatory dermatoses of the newborn, unspecified
  KC22 Neonatal disorders of subcutaneous fat
    KC22.0 Subcutaneous fat necrosis of the newborn
    KC22.1 Cold panniculitis of the newborn
    KC22.2 Sclerema neonatorum
    KC22.Y Other specified neonatal disorders of subcutaneous fat
    KC22.Z Neonatal disorders of subcutaneous fat, unspecified
  KC23 Neonatal disorders of the oral mucosa
  KC24 Neonatal nutritional disorders affecting the skin
  Skin disorders associated with prematurity
    KC30 Skin fragility of prematurity
    KC31 Congenital erosive or vesicular dermatosis healing with reticulated supple scarring
    KC3Y Other specified skin disorders associated with prematurity
  KC40 Miscellaneous skin disorders in the neonate
    KC40.0 Congenital sucking blisters
    KC40.1 Neonatal milia
    KC40.Y Other specified skin disorders in the neonate
  KC41 Miscellaneous specified conditions of integument specific to fetus or newborn
    KC41.0 Breast engorgement of newborn
    KC41.1 Hydrops fetalis not due to haemolytic disease
    KC41.Y Other specified conditions of integument specific to fetus and newborn
  Iatrogenic injuries involving the skin of the neonate
    Postnatal iatrogenic skin injury
      KC50 Neonatal phototherapy burn
      KC5Y Other specified postnatal iatrogenic skin injury
      KC5Z Postnatal iatrogenic skin injury, unspecified
    KC7Y Other specified iatrogenic injuries involving the skin of the neonate
  KC9Z Disorders involving the integument of fetus or newborn, unspecified
Disturbances of temperature regulation of newborn
  KD10 Environmental hyperthermia of newborn
  KD11 Fever of newborn
  KD12 Hypothermia of newborn
    KD12.0 Neonatal cold injury syndrome
    KD12.Y Other specified hypothermia of newborn
    KD12.Z Hypothermia of newborn, unspecified
  KD1Y Other specified disturbances of temperature regulation of newborn
  KD1Z Disturbances of temperature regulation of newborn, unspecified
Certain disorders originating in the perinatal period
  KD30 Birth depression
    KD30.0 Birth depression with 5 minute Apgar score 0-3
    KD30.1 Birth depression with 5 minute Apgar score 4-6
    KD30.2 Birth depression with associated metabolic acidaemia of cord blood
    KD30.Z Birth depression, unspecified
  KD31 Wide cranial sutures of newborn
  KD32 Feeding problems of newborn
    KD32.0 Slow feeding of newborn
    KD32.1 Underfeeding of newborn
    KD32.2 Overfeeding of newborn
    KD32.3 Neonatal difficulty in feeding at breast
    KD32.4 Failure to thrive in newborn
    KD32.Y Other specified feeding problems of newborn
    KD32.Z Feeding problems of newborn, unspecified
  KD33 Jittery baby, not elsewhere classified
  KD34 Reactions or intoxications due to drugs administered to fetus or newborn
  KD35 Neonatal withdrawal syndrome from maternal use of drugs of addiction
  KD36 Withdrawal symptoms from therapeutic use of drugs in newborn
  KD37 Exposure to tobacco smoke in the perinatal period
  KD38 Meconium staining
  KD39 Complications of intrauterine procedures, not elsewhere classified
    KD39.0 Fetus or newborn affected by amniocentesis
    KD39.1 Fetus or newborn affected by chorionic villous sampling
    KD39.2 Fetus or newborn affected by fetal blood sampling
    KD39.3 Fetus or newborn affected by complications of fetal surgery
    KD39.4 Fetus or newborn affected by complications of intrauterine fetal surgery
    KD39.Y Other specified complications of intrauterine procedures, not elsewhere classified
    KD39.Z Complications of intrauterine procedures, not elsewhere classified, unspecified
  KD3A Termination of pregnancy, affecting surviving fetus or newborn
  KD3B Fetal death, cause not specified
    KD3B.0 Antepartum fetal death
    KD3B.1 Intrapartum fetal death
    KD3B.Z Unspecified time of fetal death, cause not specified
  KD3C Vomiting in newborn
    KD3C.0 Bilious vomiting of newborn
    KD3C.Y Other specified vomiting in newborn
    KD3C.Z Vomiting in newborn, unspecified
  KD3Y Other specified disorders originating in the perinatal period
KD5Z Conditions originating in the perinatal or neonatal period, unspecified

20 Developmental anomalies:
Structural developmental anomalies primarily affecting one body system
  Structural developmental anomalies of the nervous system
    LA00 Anencephaly or similar anomalies
      LA00.0 Anencephaly
        LA00.00 Craniorachischisis
        LA00.0Y Other specified anencephaly
        LA00.0Z Anencephaly, unspecified
      LA00.1 Iniencephaly
      LA00.2 Acephaly
      LA00.3 Amyelencephaly
      LA00.Y Other specified anencephaly or similar anomalies
      LA00.Z Anencephaly or similar anomalies, unspecified
    LA01 Cephalocele
    LA02 Spina bifida
      LA02.0 Spina bifida cystica
        LA02.00 Myelomeningocele with hydrocephalus
        LA02.01 Myelomeningocele without hydrocephalus
        LA02.02 Myelocystocele
        LA02.0Y Other specified spina bifida cystica
        LA02.0Z Spina bifida cystica, unspecified
      LA02.1 Spina bifida aperta
      LA02.Y Other specified spina bifida
      LA02.Z Spina bifida, unspecified
    LA03 Arnold-Chiari malformation type II
    LA04 Congenital hydrocephalus
      LA04.0 Hydrocephalus with stenosis of the aqueduct of Sylvius
      LA04.Y Other specified congenital hydrocephalus
      LA04.Z Congenital hydrocephalus, unspecified
    LA05 Cerebral structural developmental anomalies
      LA05.0 Microcephaly
      LA05.1 Megalencephaly
      LA05.2 Holoprosencephaly
      LA05.3 Corpus callosum agenesis
      LA05.4 Arrhinencephaly
      LA05.5 Abnormal neuronal migration
        LA05.50 Polymicrogyria
        LA05.51 Cortical dysplasia
        LA05.5Y Other specified abnormal neuronal migration
        LA05.5Z Abnormal neuronal migration, unspecified
      LA05.6 Encephaloclastic disorders
        LA05.60 Porencephaly
        LA05.61 Schizencephaly
        LA05.62 Hydranencephaly
        LA05.6Y Other specified encephaloclastic disorders
        LA05.6Z Encephaloclastic disorders, unspecified
      LA05.7 Brain cystic malformations
      LA05.8 Colpocephaly
      LA05.Y Other specified cerebral structural developmental anomalies
      LA05.Z Cerebral structural developmental anomalies, unspecified
    LA06 Cerebellar structural developmental anomalies
      LA06.0 Dandy-Walker malformation
      LA06.1 Hypoplasia or agenesis of cerebellar hemispheres
      LA06.2 Focal cerebellar dysplasia
      LA06.Y Other specified cerebellar structural developmental anomalies
      LA06.Z Cerebellar structural developmental anomalies, unspecified
    LA07 Structural developmental anomalies of the neurenteric canal, spinal cord or vertebral column
      LA07.0 Primary tethered cord syndrome
      LA07.1 Diastematomyelia
      LA07.2 Amyelia
      LA07.3 Primary syringomyelia or hydromyelia
      LA07.4 Arnold-Chiari malformation type I
      LA07.Y Other specified structural developmental anomalies of the neurenteric canal, spinal cord or vertebral column
      LA07.Z Structural developmental anomalies of the neurenteric canal, spinal cord or vertebral column, unspecified
    LA0Y Other specified structural developmental anomalies of the nervous system
    LA0Z Structural developmental anomalies of the nervous system, unspecified
  Structural developmental anomalies of the eye, eyelid or lacrimal apparatus
    LA10 Structural developmental anomalies of ocular globes
      LA10.0 Microphthalmos
      LA10.1 Clinical anophthalmos
      LA10.2 Buphthalmos
      LA10.3 Congenital macrophthalmos
      LA10.Y Other specified structural developmental anomalies of ocular globes
      LA10.Z Structural developmental anomalies of ocular globes, unspecified
    LA11 Structural developmental anomalies of the anterior segment of eye
      LA11.0 Blue sclera
      LA11.1 Structural developmental anomalies of cornea
      LA11.2 Anterior segment dysgenesis
      LA11.3 Aniridia
      LA11.4 Coloboma of iris
      LA11.5 Congenital corneal opacity
      LA11.6 Structural disorders of the pupil
        LA11.60 Irregular pupil of the eye
        LA11.61 Iridoschisis
        LA11.62 Anomalies of pupillary function
        LA11.6Y Other specified structural disorders of the pupil
        LA11.6Z Structural disorders of the pupil, unspecified
      LA11.Y Other specified structural developmental anomalies of the anterior segment of eye
      LA11.Z Structural developmental anomalies of the anterior segment of eye, unspecified
    LA12 Structural developmental anomalies of lens or zonula
      LA12.0 Coloboma of lens
      LA12.1 Congenital cataract
      LA12.2 Congenital aphakia
      LA12.3 Spherophakia
      LA12.Y Other specified structural developmental anomalies of lens or zonula
      LA12.Z Structural developmental anomalies of lens or zonula, unspecified
    LA13 Structural developmental anomalies of the posterior segment of eye
      LA13.0 Congenital anomalies of the vitreous
      LA13.1 Coloboma of choroid or retina
      LA13.2 Coloboma of macula
      LA13.3 Congenital vitreoretinal dysplasia
      LA13.5 Congenital retinal aneurysm
      LA13.6 Congenital malformations of choroid
      LA13.7 Congenital malformation of optic disc
        LA13.70 Isolated optic nerve hypoplasia
        LA13.71 Optic nerve aplasia
        LA13.72 Congenitally elevated optic disc
        LA13.73 Optic disc dysplasia
        LA13.74 Megalopapilla
        LA13.76 Coloboma of optic disc
        LA13.7Y Other specified congenital malformation of optic disc
        LA13.7Z Congenital malformation of optic disc, unspecified
      LA13.8 Certain congenital malformations of posterior segment of eye
        LA13.80 Anastomosis of retinal or choroidal vessels
      LA13.Y Other specified structural developmental anomalies of the posterior segment of eye
      LA13.Z Structural developmental anomalies of the posterior segment of eye, unspecified
    LA14 Structural developmental anomalies of eyelid, lacrimal apparatus or orbit
      LA14.0 Structural developmental anomalies of eyelids
        LA14.00 Palpebral cleft or coloboma
        LA14.01 Cryptophthalmia
        LA14.02 Congenital entropion
        LA14.03 Congenital ectropion
        LA14.04 Congenital ptosis
        LA14.05 Congenital eyelid retraction
        LA14.06 Epibulbar choristoma
        LA14.07 Ankyloblepharon filiforme adnatum
        LA14.0Y Other specified structural developmental anomalies of eyelids
        LA14.0Z Structural developmental anomalies of eyelids, unspecified
      LA14.1 Structural developmental anomalies of lacrimal apparatus
        LA14.10 Aplasia of lacrimal or salivary glands
        LA14.11 Agenesis of lacrimal ducts
        LA14.12 Congenital dacryocele
        LA14.13 Congenital agenesis of lacrimal punctum
        LA14.14 Congenital stenosis or stricture of lacrimal duct
        LA14.1Y Other specified structural developmental anomalies of lacrimal apparatus
        LA14.1Z Structural developmental anomalies of lacrimal apparatus, unspecified
      LA14.2 Structural developmental anomalies of orbit
      LA14.Y Other specified structural developmental anomalies of eyelid, lacrimal apparatus or orbit
      LA14.Z Structural developmental anomalies of eyelid, lacrimal apparatus or orbit, unspecified
    LA1Y Other specified structural developmental anomalies of the eye, eyelid or lacrimal apparatus
    LA1Z Structural developmental anomalies of the eye, eyelid or lacrimal apparatus, unspecified
  Structural developmental anomalies of the ear
    LA20 Structural anomaly of eustachian apparatus
    LA21 Minor anomalies of pinnae
      LA21.0 Macrotia
      LA21.1 Protruding ear
      LA21.2 Low-set ear
      LA21.3 Misshapen ear
      LA21.Y Other specified minor anomalies of pinnae
      LA21.Z Minor anomalies of pinnae, unspecified
    LA22 Structural developmental anomalies of ear causing hearing impairment
      LA22.0 Microtia
      LA22.1 Anotia
      LA22.2 Aplasia or hypoplasia of external auditory canal
      LA22.3 Structural developmental anomalies of ear ossicles
      LA22.4 Structural developmental anomalies of inner ear
      LA22.Y Other specified structural developmental anomalies of ear causing hearing impairment
      LA22.Z Structural developmental anomalies of ear causing hearing impairment, unspecified
    LA23 Otocephaly
    LA24 Accessory auricle
    LA2Y Other specified structural developmental anomalies of the ear
    LA2Z Structural developmental anomalies of the ear, unspecified
  Structural developmental anomalies of the face, mouth or teeth
    LA30 Structural developmental anomalies of teeth and periodontal tissues
      LA30.0 Anodontia
      LA30.1 Hypodontia
      LA30.2 Oligodontia
      LA30.3 Hyperdontia
      LA30.4 Abnormalities of size or form of teeth
      LA30.5 Anomalies in tooth resorption or loss
        LA30.50 Early exfoliation of teeth
        LA30.51 Late exfoliation of teeth
        LA30.5Y Other specified anomalies in tooth resorption or loss
        LA30.5Z Anomalies in tooth resorption or loss, unspecified
      LA30.6 Amelogenesis imperfecta
      LA30.7 Dentine dysplasia
      LA30.8 Dentinogenesis imperfecta
      LA30.9 Odontogenesis imperfecta
      LA30.Y Other specified structural developmental anomalies of teeth and periodontal tissues
      LA30.Z Structural developmental anomalies of teeth and periodontal tissues, unspecified
    LA31 Structural developmental anomalies of mouth or tongue
      LA31.0 Congenital macroglossia
      LA31.1 Hypoglossia or aglossia
      LA31.2 Ankyloglossia
      LA31.3 Macrostomia
      LA31.4 Microstomia
      LA31.Y Other specified structural developmental anomalies of mouth or tongue
      LA31.Z Structural developmental anomalies of mouth or tongue, unspecified
    Clefts of lip, alveolus or palate
      LA40 Cleft lip
        LA40.0 Cleft lip, unilateral
        LA40.1 Cleft lip, bilateral
        LA40.2 Cleft lip, median
        LA40.Z Cleft lip, unspecified
      LA41 Cleft lip and alveolus
        LA41.0 Cleft lip and alveolus, unilateral
        LA41.1 Cleft lip and alveolus, bilateral
        LA41.Z Cleft lip and alveolus, unspecified
      LA42 Cleft palate
        LA42.0 Cleft hard palate
        LA42.1 Cleft soft palate
        LA42.2 Cleft uvula
        LA42.Y Other specified cleft palate
        LA42.Z Cleft palate, unspecified
      LA4Y Other specified clefts of lip, alveolus or palate
      LA4Z Clefts of lip, alveolus or palate, unspecified
    LA50 Congenital velopharyngeal incompetence
    LA51 Facial clefts
    LA52 Facial asymmetry
    LA53 Macrocheilia
    LA54 Microcheilia
    LA55 Compression facies
    LA56 Pierre Robin syndrome
    LA5Y Other specified structural developmental anomalies of the face
    LA5Z Structural developmental anomalies of the face, unspecified
  Structural developmental anomalies of the neck
    LA60 Webbed neck
    LA61 Congenital sternomastoid tumour
    LA62 Congenital torticollis
    LA6Y Other specified structural developmental anomalies of the neck
    LA6Z Structural developmental anomalies of the neck, unspecified
  Structural developmental anomalies of the respiratory system
    LA70 Structural developmental anomalies of the nose or cavum
      LA70.0 Arrhinia
      LA70.1 Bifid nose
      LA70.2 Choanal atresia
      LA70.3 Congenital perforated nasal septum
      LA70.Y Other specified structural developmental anomalies of the nose or cavum
      LA70.Z Structural developmental anomalies of the nose or cavum, unspecified
    LA71 Structural developmental anomalies of larynx
      LA71.0 Congenital laryngomalacia
      LA71.1 Laryngocele
      LA71.2 Laryngeal hypoplasia
      LA71.3 Congenital subglottic stenosis
      LA71.Y Other specified structural developmental anomalies of larynx
      LA71.Z Structural developmental anomalies of larynx, unspecified
    LA72 Laryngotracheooesophageal cleft
    LA73 Structural developmental anomalies of trachea
      LA73.0 Congenital stenosis of trachea
      LA73.1 Congenital tracheomalacia
      LA73.Y Other specified structural developmental anomalies of trachea
      LA73.Z Structural developmental anomalies of trachea, unspecified
    LA74 Structural developmental anomalies of bronchi
      LA74.0 Congenital stenosis or atresia of bronchus
      LA74.1 Congenital bronchomalacia
      LA74.Y Other specified structural developmental anomalies of bronchi
      LA74.Z Structural developmental anomalies of bronchi, unspecified
    LA75 Structural developmental anomalies of lungs
      LA75.0 Accessory lobe of lung
      LA75.1 Agenesis of lung
      LA75.2 Congenital hypoplasia of lung
      LA75.3 Congenital hyperplasia of lung
      LA75.4 Congenital pulmonary airway malformations
      LA75.5 Congenital lobar emphysema
      LA75.6 Congenital sequestration of lung
      LA75.Y Other specified structural developmental anomalies of lungs
      LA75.Z Structural developmental anomalies of lungs, unspecified
    LA76 Structural developmental anomalies of pleura
    LA77 Congenital cyst of mediastinum
    LA7Y Other specified structural developmental anomalies of the respiratory system
    LA7Z Structural developmental anomalies of the respiratory system, unspecified
  Structural developmental anomalies of the circulatory system
    Structural developmental anomaly of heart or great vessels
      LA80 Anomalous position-orientation of heart
        LA80.0 Laevocardia
        LA80.1 Dextrocardia
        LA80.2 Mesocardia
        LA80.3 Extrathoracic heart
        LA80.Y Other specified anomalous position-orientation of heart
        LA80.Z Anomalous position-orientation of heart, unspecified
      LA81 Abnormal ventricular relationships
      LA82 Total mirror imagery
      LA83 Right isomerism
      LA84 Left isomerism
      LA85 Congenital anomaly of an atrioventricular or ventriculo-arterial connection
        LA85.0 Discordant atrioventricular connections
          LA85.00 Congenitally corrected transposition of great arteries
          LA85.0Y Other specified discordant atrioventricular connections
          LA85.0Z Discordant atrioventricular connections, unspecified
        LA85.1 Transposition of the great arteries
        LA85.2 Double outlet right ventricle
          LA85.20 Double outlet right ventricle with subpulmonary ventricular septal defect, transposition type
          LA85.21 Double outlet right ventricle with non-committed ventricular septal defect
          LA85.22 Double outlet right ventricle with subaortic or doubly committed ventricular septal defect without pulmonary stenosis, ventricular septal defect type
          LA85.23 Double outlet right ventricle with subaortic or doubly committed ventricular septal defect and pulmonary stenosis, Fallot type
          LA85.2Y Other specified double outlet right ventricle
          LA85.2Z Double outlet right ventricle, unspecified
        LA85.3 Double outlet left ventricle
        LA85.4 Common arterial trunk
          LA85.40 Common arterial trunk with aortic dominance
          LA85.41 Common arterial trunk with pulmonary dominance and interrupted aortic arch
          LA85.4Y Other specified common arterial trunk
          LA85.4Z Common arterial trunk, unspecified
        LA85.Y Other specified congenital anomaly of an atrioventricular or ventriculo-arterial connection
        LA85.Z Congenital anomaly of an atrioventricular or ventriculo-arterial connection, unspecified
      LA86 Congenital anomaly of mediastinal vein
        LA86.0 Left superior caval vein
        LA86.1 Unroofed coronary sinus
        LA86.2 Anomalous pulmonary venous connection
          LA86.20 Total anomalous pulmonary venous connection
          LA86.21 Partial anomalous pulmonary venous connection
          LA86.22 Scimitar syndrome
          LA86.2Y Other specified anomalous pulmonary venous connection
          LA86.2Z Anomalous pulmonary venous connection, unspecified
        LA86.3 Congenital pulmonary venous stenosis or hypoplasia
        LA86.Y Other specified congenital anomaly of mediastinal vein
        LA86.Z Congenital anomaly of mediastinal vein, unspecified
